Regulon: LexA regulon
Organism: Myxococcus xanthus DK 1622
Source: CollecTF
Regulator gene: Q1D406, transcriptional repressor LexA

Repressed targets (2):
- lexA (MXAN_4446), transcriptional repressor LexA: site CTACACGTCTGTTCAGG at NC_008095.1:5506930-5506946, Beta-gal reporter assay, DNAse footprinting, EMSA, Site directed mutagenesis, PMID 12864858
- recA (MXAN_1388), recombinase RecA: site CTAAAAGCGCGTTCAGG at NC_008095.1:1630383-1630399, EMSA, qRT-PCR [RNA], PMID 12864858
